Pathway: glycogen degradation
Organism: Klebsiella variicola (strain 342) (Klebsiella pneumoniae)

Class: Glycan degradation

Member: Glycogen debranching enzyme, gene glgX (KPK_0317), UniProt B5XTQ8, EC 3.2.1.196
  Hydrolysis of (1->6)-alpha-D-glucosidic linkages to branches with degrees of polymerization of three or four glucose residues in limit dextrin.
  Evidence for the pathway: by sequence model
